Caption: Food timing, particularly when restricted temporally, is a potent zeitgeber entraining an oscillatory system in the brain, relaying rhythmic behavior outputs. DA signaling is required in SN neurons projecting to the dorsal striatum but not the NAc or PFC to mediate food anticipatory activity. Peripheral oscillators, like the liver, may contribute to food entrainment via ketone bodies secretion to unknown brain target(s). Hypothalamic areas are also suggested to be involved in food entrainment regulation. Ambient light pathway via IGL influences the proper development of SCN structure which is necessary for proper food entrainment. SN, substantia nigra; VTA, ventral tegmental area; ARC, arcuate nucleus; DMH, dorsomedial hypothalamus; SCN, suprachiasmatic nucleus; IGL, intergeniculate leaflet; Drd1, D1 dopamine receptor; dST, dorsal striatum; NAc, nucleus accumbens; PFC, prefrontal cortex; FEO, food entrainable oscillator; MASCO, methamphetamine-sensitive circadian oscillator; DUO, dopaminergic ultradian oscillator.
Paper: Dopamine systems and biological rhythms: Let’s get a move on. Qijun Tang, et al. Front Integr Neurosci. 2022;16:957193. PMC9364481, F1
Pathway figure: Dopamine systems and biological rhythms: Let’s get a move on
